Reaction: H+ + NADPH + O2 + Dihydrosanguinarine <-> H2O + NADP+ + 10-Hydroxydihydrosanguinarine (SABIO-RK)